Organism: Homo sapiens

Regulation collected from pathway and interaction resources:
SYK (Tyrosine-protein kinase SYK) activates [this gene product] [HINT, HPRD, HPRD-phos, Lit-BM-17, NetPath, PhosphoPoint, PhosphoSite, SIGNOR, SPIKE, Sparser, Wang, iPTMnet, phosphoELM; PMID 15345594, 9846481, 11390470, 12709437, 15751964, 20439986, 22896635, 25220465, 32825821]
LAT (Linker for activation of T-cells family member 1) acts on [this gene product] [HINT, HPRD, TCRcuration; PMID 17306257, 9846481, 11390470, 15751964, 23109003]
ZAP70 (Tyrosine-protein kinase ZAP-70) acts on [this gene product] [HPRD, PhosphoPoint, TCRcuration, Wang; PMID 11390470, 15751964, 23109003]
ABL1 (Tyrosine-protein kinase ABL1) acts on [this gene product] [HPRD, PhosphoPoint; PMID 8438166]
ERBB2 (Receptor tyrosine-protein kinase erbB-2) acts on [this gene product] [DOMINO, PhosphoPoint, SPIKE; PMID 16273093]
FGFR1 (Fibroblast growth factor receptor 1) acts on [this gene product] [HPRD, PhosphoPoint; PMID 15117958]
FLT3 (Receptor-type tyrosine-protein kinase FLT3) acts on [this gene product] [HPRD, PhosphoPoint; PMID 10409713]
FYN (Tyrosine-protein kinase Fyn) activates [this gene product] [HPRD, PhosphoPoint, SPIKE, Wang; PMID 15345594]
LCK (Tyrosine-protein kinase Lck) acts on [this gene product] [HPRD, NetPath, PhosphoPoint, SPIKE, Wang; PMID 15751964]
PRKCA (Protein kinase C alpha type) acts on [this gene product] [PhosphoNetworks, PhosphoSite, phosphoELM; PMID 12501243]
PTPN6 (Tyrosine-protein phosphatase non-receptor type 6) inhibits [this gene product] [Lit-BM-17, NCI-PID, SIGNOR, Wang; PMID 16649996]
Signalling regulators without a cited paper, each activates [this gene product]: CD244 [Wang]
PARP1 (Poly [ADP-ribose] polymerase 1) regulates transcription of [this gene product] [TRRUST; PMID 22820184]
Phosphorylation at Tyr174 by SYK [HPRD, KEA, SIGNOR, Sparser; PMID 12709437, 15751964, 25220465]
Phosphorylation at Tyr183 by SYK [HPRD, KEA, SIGNOR, Sparser; PMID 11390470, 12709437, 22896635, 25220465, 32825821]
Phosphorylation at Ser225 by PRKCA [KEA, phosphoELM; PMID 12501243]
Phosphorylation at Tyr231 by SYK [HPRD, PhosphoSite, phosphoELM]
Phosphorylation at Tyr240 by SYK [HPRD, PhosphoSite, phosphoELM]
Phosphorylation at Ser282 by PRKCA [PhosphoSite, phosphoELM]
Dephosphorylation at Tyr448 by PTPN6 [SIGNOR; PMID 16649996]
Phosphorylation at Tyr448 by SYK [HPRD, KEA, SIGNOR, Sparser; PMID 12709437, 25220465]
Phosphorylation at Tyr505 by SYK [HPRD, PhosphoSite]
Binding partners, no direction known: DBNL [DOMINO, HINT, HPRD, HuRI, IntAct, Lit-BM-17, SPIKE; PMID 17306257]; PLCG1 [HINT, HPRD, KEGG, Lit-BM-17, NetPath, SPIKE, Wang; PMID 11390470, 15345594, 9846481]; PLCG2 [HPRD, Wang; PMID 11390470]; [this gene product] [HINT, NetPath; PMID 22153077, 15345594, 15751964]; SH3KBP1 [DOMINO, ELM, HPRD, IntAct, Lit-BM-17, SPIKE; PMID 17306257]; TF [HPRD, SPIKE; PMID 16169070]; TNKS2 [BioGRID, ELM, HINT, IntAct, LMPID, Lit-BM-17; PMID 22153077, 22153076]; VAV2 [HINT, HPRD, IntAct, Lit-BM-17, NetPath, SPIKE, Wang; PMID 11390470, 15345594]; YWHAQ [DOMINO, HPRD, IntAct, Lit-BM-17, SPIKE; PMID 12501243, 16713569]

Intercellular roles and location: intracellular
NetPath pathways: B cell receptor (BCR); T Cell Receptor (TCR)
SignaLink pathways: T-cell receptor

Target: SH3BP2
Identifier: P78314
Protein name: SH3 domain-binding protein 2